Pfeiffer Syndrome
Organism: Homo sapiens
Source: DisGeNet, disease

Members (3):
- FGFR1, FGFR2, TWIST1